A KEGG ortholog group

## Pathways
* Nucleocytoplasmic transport (map03013)

This ortholog is importin-11.
KEGG ortholog K25201
Symbol: IPO11, RANBP11

## Genes in model organisms
* Homo sapiens (human): IPO11
* Mus musculus (house mouse): Ipo11
* Drosophila melanogaster (fruit fly): Impbeta11
* Saccharomyces cerevisiae (budding yeast): KAP120
* Arabidopsis thaliana (thale cress): AT3G08960
* Rattus norvegicus (rat): Ipo11
* Danio rerio (zebrafish): ipo11
* Schizosaccharomyces pombe (fission yeast): kap113
* Oryza sativa japonica (Japanese rice): 4344385

## Cross-references
* COG: COG5657
* GO: 0031267 0061608
* TC: 1.I.1

## References
* Plafker SM and Macara IG. Importin-11, a nuclear import receptor for the ubiquitin-conjugating enzyme, UbcM2. EMBO J 19:5502-13 (2000) PMID:11032817
